MNXR192372: UDP-L-arabinose:indol-3-ylacetyl-myo-inositol L-arabinosyltransferase

Reaction: UDP (MNXM1102128) + Indol-3-ylacetyl-myo-inositol L-arabinoside (MNXM164844) + H(+) (MNXM1) = Indole-3-acetyl-myo-inositol (MNXM1106759) + UDP-beta-L-arabinopyranose (MNXM1108369)
Mass and charge balanced.
EC numbers: 2.4.2.34 (indolylacetylinositol arabinosyltransferase)

The same reaction in each source database:
- KEGG R04335 (UDP-L-arabinose:indol-3-ylacetyl-myo-inositol L-arabinosyltransferase): UDP-L-arabinose + Indole-3-acetyl-myo-inositol <=> UDP + Indol-3-ylacetyl-myo-inositol L-arabinoside
